MNXR183298: reaction in the MetaNetX namespace

Reaction: thiosulfate + Menaquinol = hydrogen sulfide + 2 H(+) + sulfite + menaquinone-2
Mass and charge balanced.

The same reaction in each source database:
- ModelSEED rxn40038: H2S2O3 + Menaquinol = H+ + Sulfite + H2S + mql7
